Activating PI 3-kinase to dampen inflammation
Activating PI 3-kinase to dampen inflammation. Bernard P. Kok, et al. Chem Biol. ;21(8):917-918. PMC4135385, F1

(A) Foreign antigens such as dsRNA and lipopolysaccharide bind to Toll-like receptors (TLR) on the membrane of macrophages, leading to TLR subtype-dependent recruitment of myeloid differentiation primary response 88 (MyD88) and/or TIR-domain-containing adapter-inducing interferon-β (TRIF)-dependent pathways. Downstream activation of the IκB kinase complex (IKK) promotes inhibitor of κB (IκB) phosphorylation and dissociation from the p65-p60 nuclear factor kappa-light-chain-enhancer of activated B cells (NF-κB ) complex. NF-κB subsequently translocates to the nucleus where it binds to DNA response elements and promotes pro-inflammatory gene expression. (B) Acanthoic acid derivatives had shown to have anti-inflammatory activity by directly activating liver X receptors (LXR) that transrepress NF-κB-dependent gene transcription by complexing with nuclear receptor corepressor 1 (NCoR) and silencing mediator for retinoid or thyroid hormone-receptors (SMRT). In this study, Travéset al. demonstrate that acanthoic acid-based diterpenes primarily inhibit NF-κB signaling pathway through activation of the phosphoinositide 3-kinase (PI3K)-Akt pathway.

Candidate Homo sapiens genes, from OCR of the figure and alias matching: PIK3CB, TLR10, TLR5, AKT1, TLR4, CHUK, TLR7, AKT2, NCOR2, AKT3, TLR1, NCOR1, TLR6, PIK3R4, PIK3CA, IKBKG, MYD88, PIK3CD, IKBKB, PIK3CG, TLR2, TLR8, TLR9, PIK3R3, TLR3, PIK3R5, PIK3R6
